Shigella IcsP to Autophagy-vesicle elongation
KEGG network element N01284, Homo sapiens
Type: Pathogen

[Definition]
IcsP -| C3 == ATG16L

[Steps]
Step 1: IcsP (icsP) inhibits C3.
Step 2: C3 forms a complex with ATG16L (ATG16L1, ATG16L2).

[Perturbants]
  K13520 (IcsP)  icsP; outer membrane protease

[Genes]
  C3; complement C3 (GeneID 718)
  ATG16L1; autophagy related 16 like 1 (GeneID 55054)
  ATG16L2; autophagy related 16 like 2 (GeneID 89849)

[Network maps]
  Autophagy (nt06532)
  Shigella (nt06182)

[Pathways]
  Shigellosis (hsa05131)

[Diseases]
  Shigellosis (H00299)

[References]
  Sorbara MT et al. Complement C3 Drives Autophagy-Dependent Restriction of Cyto-invasive Bacteria. Cell Host Microbe 23:644-652.e5 (2018) PMID:29746835
  King BC et al. Outside in: Roles of complement in autophagy. Br J Pharmacol 178:2786-2801 (2021) PMID:32621514
